gamma-Curcumene (cpd21412) in ModelSEED biochemistry

formula C15H24, charge 0, mass 204.0; SMILES CC(C)=CCC[C@@H](C)C1=CC=C(C)CC1; InChIKey NGIVKZGKEPRIGG-CQSZACIVSA-N

Synonyms: 1-methyl-4-[(2R)-6-methylhept-5-en-2-yl]cyclohexa-1,3-diene

KEGG C20179; MetaCyc CPD-11393; ChEBI 63696

Formed in:
- Farnesyldiphosphate => PPi + gamma-Curcumene (rxn16732, EC 4.2.3.94)
- (2Z,6Z)-Farnesyl diphosphate => PPi + gamma-Curcumene (rxn56598)